Data on one enzyme class from the literature (BRENDA)

Nagatoshi, M.; Terasaka, K.; Owaki, M.; Sota, M.; Inukai, T.; Nagatsu, A.; Mizukami, H. UGT75L6 and UGT94E5 mediate sequential glucosylation of crocetin to crocin in Gardenia jasminoides (2012), FEBS Lett., 586, 1055-1061.
Organisms: Gardenia jasminoides
Reaction and mechanism: UDP-alpha-D-glucose + beta-D-gentiobiosyl beta-D-glucosyl crocetin = UDP + crocin ((3)); UDP-alpha-D-glucose + beta-D-glucosyl crocetin = UDP + beta-D-gentiobiosyl crocetin ((1)); UDP-alpha-D-glucose + bis(beta-D-glucosyl) crocetin = UDP + beta-D-gentiobiosyl beta-D-glucosyl crocetin ((2))
Natural substrates and products: UDP-alpha-D-glucose + beta-D-gentiobiosyl beta-D-glucosyl crocetin -> UDP + crocin (the enzyme is involved in biosynthesis of crocin); UDP-alpha-D-glucose + beta-D-glucosyl crocetin -> UDP + beta-D-gentiobiosyl crocetin (the enzyme is involved in biosynthesis of crocin); UDP-alpha-D-glucose + bis(beta-D-glucosyl) crocetin -> UDP + beta-D-gentiobiosyl beta-D-glucosyl crocetin (the enzyme is involved in biosynthesis of crocin)
Substrates and products: no activity with crocetin; enzyme does not show activity against various flavonoid glucosides and coumarin glucosides as well as unnatural glucosides such as curcumin glucosides and 4-nitrophenyl glucoside; UDP-alpha-D-glucose + beta-D-gentiobiosyl beta-D-glucosyl crocetin -> UDP + crocin; UDP-alpha-D-glucose + beta-D-glucosyl crocetin -> UDP + beta-D-gentiobiosyl crocetin; UDP-alpha-D-glucose + bis(beta-D-glucosyl) crocetin -> UDP + beta-D-gentiobiosyl beta-D-glucosyl crocetin
Inhibitors (-): beta-D-glucosyl crocetin (above 0.2 mM, substrate inhibition); no substrate inhibition with bis(beta-D-glucosyl) crocetin
KM: 0.023 mM for bis(beta-D-glucosyl) crocetin (pH 7.5, 30°C); 0.023 mM for bis(beta-D-glucosyl) crocetin (pH not specified in the publication, temperature not specified in the publication); 0.072 mM for beta-D-glucosyl crocetin (pH 7.5, 30°C); 0.072 mM for beta-D-glucosyl crocetin (pH not specified in the publication, temperature not specified in the publication)
kcat: 0.036 s-1 for beta-D-glucosyl crocetin (pH 7.5, 30°C); 0.036 s-1 for beta-D-glucosyl crocetin (pH not specified in the publication, temperature not specified in the publication); 0.071 s-1 for bis(beta-D-glucosyl) crocetin (pH 7.5, 30°C); 0.071 s-1 for bis(beta-D-glucosyl) crocetin (pH not specified in the publication, temperature not specified in the publication)
kcat/KM: 0.51 mM-1 s-1 for beta-D-glucosyl crocetin (pH 7.5, 30°C); 0.51 mM-1 s-1 for beta-D-glucosyl crocetin (pH not specified in the publication, temperature not specified in the publication); 3.1 mM-1 s-1 for bis(beta-D-glucosyl) crocetin (pH 7.5, 30°C); 3.1 mM-1 s-1 for bis(beta-D-glucosyl) crocetin (pH not specified in the publication, temperature not specified in the publication)
Function: metabolism (the enzyme is involved in biosynthesis of crocin); physiological function (glycosyl transferase UGT94E5 is involved in synhtesis of apocarotenoid glycosyl ester crocin accumulating in fruits of Gardenia jasminoides and used as a food coloring and nutraceutical)
Source tissue: mRNA expression is etected in all organs tested; seedling (cultured cells obtained from seedlings)
Molecular weight: 49800 Da (calculated from sequence)
pH optimum: 7.5 (assay at)
Temperature optimum: 30 °C (assay at)

Wang, W.; He, P.; Zhao, D.; Ye, L.; Dai, L.; Zhang, X.; Sun, Y.; Zheng, J.; Bi, C. Construction of Escherichia coli cell factories for crocin biosynthesis (2019), Microb. Cell Fact., 18, 120 .
Organisms: Gardenia jasminoides
Application: synthesis (synthesis of crocetin and crocin-5 can be obtained in zeaxanthin-producing Escherichia coli by expression of dioxygenase CCD2 from Crocus sativus, glycosyltransferases UGT94E5 and UGT75L6 from Gardenia jasminoides, aldehyde dehydrogenase ALD8 from Crocus sativus and glycosyltransferases YjiC, YdhE and YojK from Bacillus subtilis)

Enzyme: EC 2.4.1.330: beta-D-glucosyl crocetin beta-1,6-glucosyltransferase.
Synonyms: GjUGT9, UDP-glucose:crocetin glucosyl ester glucosyltransferase, UGT94E5
MetaCyc pathways: crocetin esters biosynthesis
Nagatoshi 2012, Protein: UGT94E5 (F8WKW8)
Nagatoshi 2012, Names used: GjUGT9; UDP-glucose:crocetin glucosyl ester glucosyltransferase; UGT94E5
Wang 2019, Protein: UGT94E5 (F8WKW8)
Wang 2019, Names used: UGT94E5